Organism: Homo sapiens
Source: TRRUST v2
Content: regulatory links found by sentence-based text mining and checked by hand

Activated targets (10):
- AMH (anti-Mullerian hormone): PMID 21220346, 10446911, 9774680
- STARD7 (StAR related lipid transfer domain containing 7): PMID 21622533
- LHB (luteinizing hormone subunit beta): PMID 10319325
- CITED2 (Cbp/p300 interacting transactivator with ED-rich tail 2): PMID 18984668
- CYP17A1 (cytochrome P450 family 17 subfamily A member 1): PMID 17786540, 17664281, 21467194, 23530236
- PBX1 (PBX homeobox 1): PMID 18984668
- NR0B1 (nuclear receptor subfamily 0 group B member 1): PMID 11990799, 7677767
- HSD3B2 (hydroxy-delta-5-steroid dehydrogenase, 3 beta- and steroid delta-isomerase 2): PMID 19022561
- MC2R (melanocortin 2 receptor): PMID 20650879, 10811295
- SRY (sex determining region Y): PMID 11207191

Repressed targets (2):
- CCN3 (cellular communication network factor 3): PMID 17566092
- CYP11B2 (cytochrome P450 family 11 subfamily B member 2): PMID 21169726

Targets reported both ways (2):
- CYP19A1 (cytochrome P450 family 19 subfamily A member 1): PMID 12213901, 21087664, 22427816
- STAR (steroidogenic acute regulatory protein): PMID 19022561, 22427816, 10919277, 11111087, 15129808, 16439455, 23530236

Targets, direction not stated (8):
- HSD3B1 (hydroxy-delta-5-steroid dehydrogenase, 3 beta- and steroid delta-isomerase 1): PMID 23530236
- POU5F1 (POU class 5 homeobox 1): PMID 17226773
- CYP2B6 (cytochrome P450 family 2 subfamily B member 6): PMID 7789992
- INSL3 (insulin like 3): PMID 23530236
- PNRC1 (proline rich nuclear receptor coactivator 1): PMID 10894149
- CYP11A1 (cytochrome P450 family 11 subfamily A member 1): PMID 11057754, 23530236
- FSHR (follicle stimulating hormone receptor): PMID 11328853
- CYP11B1 (cytochrome P450 family 11 subfamily B member 1): PMID 11014212

Transcription factor: NR5A1 (nuclear receptor subfamily 5 group A member 1)
